A compound

## Properties
  Formula: C32H42O7
  Exact mass: 538.2931
  Mol weight: 538.67

## Classification
  Phytochemical compounds > Terpenoids > Diterpenoids (C20) > Tiglianes

The compound described above: Euphorbia factor Ti2
KEGG compound C09091

## Cross-references
  CAS: 64180-96-7
  PubChem: 11283
  ChEBI: 4941
  KNApSAcK: C00003425
  J-GLOBAL: J2.768.053D
